ARHGAP29 (Rho GTPase activating protein 29)
Signalling relations curated in SPIKE. Organism: Homo sapiens.

Member of: RhoGAPs (family)
Interacts with: MAGEA11 (IP) [PMID 16189514]